Organism: Homo sapiens

Steps:

(1) F8 variant does not bind the cell membrane
Cleavage of factor VIII (FVIII) light chain promotes a change in the conformation of the C2 domain that facilitates dissociation from von Willebrand factor (VWF) and enhances the affinity of FVIIIa for anionic phospholipid surfaces (Saenko et al. 1998). Factors VIIIa associates with anionic phospholipid via a multistep process in which rapid association is followed by a slower step yielding higher affinity binding (Gilbert GE et al. 1990; Bardelle C et al. 1993). Crystallographic studies of the C2 domain of FVIII and two‐dimensional crystallography of FVIII bound to phospholipids identified multiple surface-exposed residues with hydrophobic and basic side chains that contribute to the electrostatic interaction with acidic phospholipid headgroups (Pratt KP et al. 1999; Stoilova‐McPhie S et al. 2002; Liu Z et al. 2010). Site‐directed mutatgenesis of residues believed to mediate FVIII binding to phospholipids confirmed the structural analysis findings (Gilbert GE et al. 2002, 2012). In addition, a membrane-binding motif on the FVIII C1 domain contributes to membrane binding and cofactor activity (Hsu TC et al. 2008; Meems H et al. 2009; Lü J et al. 2011). Further, high resolution crystal structures of the FVIII C2 domain also allowed modeling of hemophilic missense mutations in both the C1 and the C2 domains, which can indicate residues that are important for function or stability of the protein. (Liu ML et al. 2000; Spiegel PC et al. 2004). A change in the size or dimension of a single side chain may reduce the affinity of the interaction but is unlikely to completely prevent membrane binding (Liu ML 2000). Thus, a relatively small percentage of hemophilia A (HEMA)-associated mutations in the F8 gene has been reported to affect the membrane binding (Liu ML et al. 2000; Spiegel PC et al. 2004; Du J, et al. 2015). The Reactome event describes the defective interaction between the thrombin-activated FVIIIa protein and phospholipid membrane surfaces caused by HEMA-associated FVIII variants, such as A2220P, A2220del and Q2330P.
Failed reaction: it does not take place, and no products form. Normal inputs: FVIIIa variants
Compartment: extracellular region
Where:
  FVIIIa variants = complex of F8(392-759), F8 A3-C1-C2 variants defective in phospholipid binding., F8(20-391)
  F8 A3-C1-C2 variants defective in phospholipid binding. = any of F8 A2220P, F8 A2220del, F8 Q2330P
  F8 A2220del: with Deletion of residues 2220 to 2220
References, PMID: 11698391, 10910913, 2104832, 8473326, 11830468, 10586887, 17916745, 25354705, 15471879, 22613792, 20089867, 9774404, 21156843, 19687511

Genes (1): F8

Pathway: Defective F8 binding to the cell membrane
Reactome R-HSA-9672395

Part of: Defective factor VIII causes hemophilia A

The Reactome event describes the defective interaction between the thrombin-activated FVIIIa protein and phospholipid membrane surfaces caused by hemophilia A-associated FVIII variants, such as A2220P, A2220del and Q2330P.
References, PMID: 25354705, 15471879